Autophagy - other in Ogataea polymorpha
Subsystem of hanpo-GEM, a genome-scale metabolic model of Ogataea polymorpha. It holds 8 reactions and 2 genes.

reaction | equation | compartment | EC | gene rule | PMID
r_2852: phosphatidylinositol 3-kinase (1-16:0, 2-16:1), vacuolar membrane | 1-phosphatidyl-1D-myo-inositol (1-16:0, 2-16:1) + ATP → H+ + ADP + 1-phosphatidyl-1D-myo-inositol 3-phosphate (1-16:0, 2-16:1) | vacuolar membrane | 2.7.1.137, 2.7.11.1 | OLD_sce_YBR097W and Hanpo2_93981 | 22345606
r_2853: phosphatidylinositol 3-kinase (1-16:1, 2-16:1), vacuolar membrane | ATP + 1-phosphatidyl-1D-myo-inositol (1-16:1, 2-16:1) → H+ + ADP + 1-phosphatidyl-1D-myo-inositol 3-phosphate (1-16:1, 2-16:1) | vacuolar membrane | 2.7.1.137, 2.7.11.1 | OLD_sce_YBR097W and Hanpo2_93981 | 22345606
r_2854: phosphatidylinositol 3-kinase (1-18:0, 2-16:1), vacuolar membrane | ATP + 1-phosphatidyl-1D-myo-inositol (1-18:0, 2-16:1) → H+ + ADP + 1-phosphatidyl-1D-myo-inositol 3-phosphate (1-18:0, 2-16:1) | vacuolar membrane | 2.7.1.137, 2.7.11.1 | OLD_sce_YBR097W and Hanpo2_93981 | 22345606
r_2855: phosphatidylinositol 3-kinase (1-18:1, 2-16:1), vacuolar membrane | ATP + 1-phosphatidyl-1D-myo-inositol (1-18:1, 2-16:1) → H+ + ADP + 1-phosphatidyl-1D-myo-inositol 3-phosphate (1-18:1, 2-16:1) | vacuolar membrane | 2.7.1.137, 2.7.11.1 | OLD_sce_YBR097W and Hanpo2_93981 | 22345606
r_2856: phosphatidylinositol 3-kinase (1-16:0, 2-18:1), vacuolar membrane | ATP + 1-phosphatidyl-1D-myo-inositol (1-16:0, 2-18:1) → H+ + ADP + 1-phosphatidyl-1D-myo-inositol 3-phosphate (1-16:0, 2-18:1) | vacuolar membrane | 2.7.1.137, 2.7.11.1 | OLD_sce_YBR097W and Hanpo2_93981 | 22345606
r_2857: phosphatidylinositol 3-kinase (1-16:1, 2-18:1), vacuolar membrane | ATP + 1-phosphatidyl-1D-myo-inositol (1-16:1, 2-18:1) → H+ + ADP + 1-phosphatidyl-1D-myo-inositol 3-phosphate (1-16:1, 2-18:1) | vacuolar membrane | 2.7.1.137, 2.7.11.1 | OLD_sce_YBR097W and Hanpo2_93981 | 22345606
r_2858: phosphatidylinositol 3-kinase (1-18:0, 2-18:1), vacuolar membrane | ATP + 1-phosphatidyl-1D-myo-inositol (1-18:0, 2-18:1) → H+ + ADP + 1-phosphatidyl-1D-myo-inositol 3-phosphate (1-18:0, 2-18:1) | vacuolar membrane | 2.7.1.137, 2.7.11.1 | OLD_sce_YBR097W and Hanpo2_93981 | 22345606
r_2859: phosphatidylinositol 3-kinase (1-18:1, 2-18:1), vacuolar membrane | ATP + 1-phosphatidyl-1D-myo-inositol (1-18:1, 2-18:1) → H+ + ADP + 1-phosphatidyl-1D-myo-inositol 3-phosphate (1-18:1, 2-18:1) | vacuolar membrane | 2.7.1.137, 2.7.11.1 | OLD_sce_YBR097W and Hanpo2_93981 | 22345606

Genes: OLD_sce_YBR097W, Hanpo2_93981